CDYLP1 (Homo sapiens): relations recorded in Comparative Toxicogenomics Database

CDYLP1 is affected by 3,3',5,5'-tetrabromobisphenol A [PMID 33476716]; 4,4'-sulfonyldiphenol [PMID 33476716]; bisphenol A [PMID 33476716]; bisphenol F [PMID 33476716]; ethylparaben [PMID 37690743].